Neostigmine bromide (JAN/USP/INN)
KEGG drug D00995
Also called: Vagostigmin (TN)

## Properties
Formula: C12H19N2O2. Br
Exact mass: 302.0630
Mol weight: 303.20

## Efficacy
Parasympathomimetic, Acetylcholinesterase inhibitor

## Targets
ACHE

## Pathways of the targets
Glycerophospholipid metabolism (hsa00564)
Cholinergic synapse (hsa04725)

## Class
Neuropsychiatric agent
DG01595  Cholinesterase inhibitor
DG01593  Acetylcholinesterase inhibitor
DG01719  Parasympathomimetic agent

## Classification
Anatomical Therapeutic Chemical (ATC) classification > N NERVOUS SYSTEM > N07 OTHER NERVOUS SYSTEM DRUGS > N07A PARASYMPATHOMIMETICS > N07AA Anticholinesterases > N07AA01 Neostigmine
Anatomical Therapeutic Chemical (ATC) classification > S SENSORY ORGANS > S01 OPHTHALMOLOGICALS > S01E ANTIGLAUCOMA PREPARATIONS AND MIOTICS > S01EB Parasympathomimetics > S01EB06 Neostigmine
Therapeutic category of drugs in Japan > 1  Agents affecting nervous system and sensory organs > 12  Agents affecting peripheral nervous system > 123  Autonomic nervous system agents > 1233  Neostigmines
Drug groups > Neuropsychiatric agent > DG01595  Cholinesterase inhibitor > DG01593  Acetylcholinesterase inhibitor > DG00987  Neostigmine
Drug groups > Neuropsychiatric agent > DG01719  Parasympathomimetic agent > DG00987  Neostigmine
Target-based classification of drugs > Enzymes > Hydrolases (EC3) > Carboxylic-ester hydrolases > ACHE

## Comment
Physostigmine derivative
Same as: C08197
Therapeutic category: 1233
ATC code: N07AA01 S01EB06
Chemical structure group: DG00987
Product (DG00987): D00995<JP> D00998<JP/US>

## Cross-references
CAS: 114-80-7
PubChem: 7848058
ChEBI: 179557
LigandBox: D00995
J-GLOBAL: J139.050C
